A human gene variant entry

[Variations]
* mutations; OmimVar: 188061

[Networks]
* Cytoskeleton in muscle cells (nt06539)
* Integrin signaling (nt06548)

[Diseases]
* Ehlers-Danlos syndrome (H00802)
* Intervertebral disc disease (H02539)

Name of this variant: THBS2 mutation
KEGG variant 7058v1, Homo sapiens
Type: Loss of function
Gene: THBS2  thrombospondin-2 isoform 1 precursor

[References]
* Hirose Y et al. A functional polymorphism in THBS2 that affects alternative splicing and MMP binding is associated with lumbar-disc herniation. Am J Hum Genet 82:1122-9 (2008) doi:10.1016/j.ajhg.2008.03.013
* Hadar N et al. Heterozygous THBS2 pathogenic variant causes Ehlers-Danlos syndrome with prominent vascular features in humans and mice. Eur J Hum Genet 32:550-557 (2024) doi:10.1038/s41431-024-01559-1
